Reaction: 5-oxo-EPE + H(+) + NADPH = 5-hydroxy-(6E,8Z,11Z,14Z,17Z)-eicosapentaenoate + NADP(+)
Mass and charge balanced.
Compounds:
- 5-oxo-EPE (MNXM164348; biggM:CE7111), C20H27O3, charge -1, SMILES CCC=CCC=CCC=CCC=CC=CC(=O)CCCC(=O)[O-]
- H(+) (MNXM1; mnx:PROTON), H, charge 1, SMILES [H+]
- NADPH (MNXM738702; chebi:57783), C21H26N7O17P3, charge -4, SMILES NC(=O)C1=CN([C@@H]2O[C@H](COP(=O)([O-])OP(=O)([O-])OC[C@H]3O[C@@H](N4C=NC5=C4N=CN=C5N)[C@H](OP(=O)([O-])[O-])[C@@H]3O)[C@@H](O)[C@H]2O)C=CC1
- 5-hydroxy-(6E,8Z,11Z,14Z,17Z)-eicosapentaenoate (MNXM38127; chebi:90737), C20H29O3, charge -1, SMILES CC/C=C\C/C=C\C/C=C\C/C=C\C=C\C(O)CCCC(=O)[O-]
- NADP(+) (MNXM5; chebi:58349), C21H25N7O17P3, charge -3, SMILES NC(=O)C1=CC=C[N+]([C@@H]2O[C@H](COP(=O)([O-])OP(=O)([O-])OC[C@H]3O[C@@H](N4C=NC5=C4N=CN=C5N)[C@H](OP(=O)([O-])[O-])[C@@H]3O)[C@@H](O)[C@H]2O)=C1

The same reaction in each source database:
- BiGG: H+ + Nicotinamide adenine dinucleotide phosphate - reduced + 5-oxo-EPE = Nicotinamide adenine dinucleotide phosphate + 5-HEPE; 5-hydroxyeicosapentaenoate
- VMH: Nicotinamide adenine dinucleotide phosphate + 5-HEPE => h + Nicotinamide adenine dinucleotide phosphate - reduced + 5-oxo-EPE

Names: RE3502

Source identifiers: BiGG RE3502C, BiGG RE3502X, VMH RE3502C, VMH RE3502X
MetaNetX MNXR103935
